Ligand: retatrutide
Type: peptide

Targets:
- GIP receptor [GIPR] (agonist, full agonist; pKi 10.2; human; PMID 35985340)
- GIP receptor [GIPR] (agonist, full agonist, non-selective; pEC50 10.2; human; PMID 35985340)
- GLP-1 receptor [GLP1R] (agonist, full agonist, non-selective; pKi 8.1; human; PMID 35985340)
- GLP-1 receptor [GLP1R] (agonist, full agonist, non-selective; pEC50 9.1; human; PMID 35985340)
- glucagon receptor [GCGR] (agonist, full agonist, non-selective; pEC50 8.2; human; PMID 35985340)
- glucagon receptor [GCGR] (agonist, full agonist, non-selective; pKi 8.2; human; PMID 35985340)